Pathway: peptidoglycan biosynthesis
Organism: Crocosphaera subtropica (strain ATCC 51142 / BH68) (Cyanothece sp. (strain ATCC 51142))

Class: Cell wall biogenesis

Member: UDP-N-acetylmuramate--L-alanine ligase, gene murC (cce_2373), UniProt B1WQL2, EC 6.3.2.8
  UDP-N-acetyl-alpha-D-muramate + L-alanine + ATP = UDP-N-acetyl-alpha-D-muramoyl-L-alanine + ADP + phosphate + H(+) [RHEA:23372]
  Location: Cytoplasm
  Evidence for the pathway: by sequence model
Member: UDP-N-acetylmuramoylalanine--D-glutamate ligase, gene murD (cce_0240), UniProt B1X090, EC 6.3.2.9
  UDP-N-acetyl-alpha-D-muramoyl-L-alanine + D-glutamate + ATP = UDP-N-acetyl-alpha-D-muramoyl-L-alanyl-D-glutamate + ADP + phosphate + H(+) [RHEA:16429]
  Location: Cytoplasm
  Function: Cell wall formation. Catalyzes the addition of glutamate to the nucleotide precursor UDP-N-acetylmuramoyl-L-alanine (UMA).
  Evidence for the pathway: by sequence model
Member: UDP-N-acetylglucosamine--N-acetylmuramyl-(pentapeptide) pyrophosphoryl-undecaprenol N-acetylglucosamine transferase, gene murG (cce_1284), UniProt B1WVP7, EC 2.4.1.227
  di-trans,octa-cis-undecaprenyl diphospho-N-acetyl-alpha-D-muramoyl-L-alanyl-D-glutamyl-meso-2,6-diaminopimeloyl-D-alanyl-D-alanine + UDP-N-acetyl-alpha-D-glucosamine = di-trans,octa-cis-undecaprenyl diphospho-[N-acetyl-alpha-D-glucosaminyl-(1->4)]-N-acetyl-alpha-D-muramoyl-L-alanyl-D-glutamyl-meso-2,6-diaminopimeloyl-D-alanyl-D-alanine + UDP + H(+) [RHEA:31227]
  Location: Cell inner membrane; Peripheral membrane protein; Cytoplasmic side
  Evidence for the pathway: by sequence model
